tetrahydrogestrinone
Mus musculus, Comparative Toxicogenomics Database, MeSH C479553

Interactions in context:
- 1,4-bis(2-(3,5-dichloropyridyloxy))benzene inhibits the reaction [tetrahydrogestrinone binds to and results in decreased activity of NR1I3 protein] (PMID 18832183)
- tetrahydrogestrinone binds to and results in decreased activity of NR1I3 protein (PMID 18832183)
